Organism: Salmonella choleraesuis (strain SC-B67)

Member: Anhydro-N-acetylmuramic acid kinase, gene anmK (SCH_1464), UniProt Q57PJ1, EC 2.7.1.170
  1,6-anhydro-N-acetyl-beta-muramate + ATP + H2O = N-acetyl-D-muramate 6-phosphate + ADP + H(+) [RHEA:24952]
  Evidence for the pathway: by sequence model
Member: N-acetylmuramic acid 6-phosphate etherase, gene murQ (SCH_2566), UniProt Q57LE0, EC 4.2.1.126
  N-acetyl-D-muramate 6-phosphate + H2O = N-acetyl-D-glucosamine 6-phosphate + (R)-lactate [RHEA:26410]
  Function: Specifically catalyzes the cleavage of the D-lactyl ether substituent of MurNAc 6-phosphate, producing GlcNAc 6-phosphate and D-lactate. Together with AnmK, is also required for the utilization of anhydro-N-acetylmuramic acid (anhMurNAc) either imported from the medium or derived from its own cell wall murein, and thus plays a role in cell wall recycling.
  Evidence for the pathway: by sequence model

Pathway: 1,6-anhydro-N-acetylmuramate degradation (amino-sugar metabolism) in Salmonella choleraesuis (strain SC-B67).
